Ubiquinone biosynthesis in Azoarcus olearius

Class: Cofactor biosynthesis

Member: 3-demethoxyubiquinol 3-hydroxylase, gene coq7 (azo2762), UniProt A1K973, EC 1.14.99.60
  a 5-methoxy-2-methyl-3-(all-trans-polyprenyl)benzene-1,4-diol + AH2 + O2 = a 3-demethylubiquinol + A + H2O [RHEA:50908]
  Cofactors: Fe cation
  Location: Cell membrane; Peripheral membrane protein
  Evidence for the pathway: by sequence model
Member: 4-hydroxybenzoate octaprenyltransferase, gene ubiA (azo0479), UniProt A1K2P1, EC 2.5.1.39
  all-trans-octaprenyl diphosphate + 4-hydroxybenzoate = 4-hydroxy-3-(all-trans-octaprenyl)benzoate + diphosphate [RHEA:27782]
  Cofactors: Mg(2+)
  Location: Cell inner membrane; Multi-pass membrane protein
  Function: Catalyzes the prenylation of para-hydroxybenzoate (PHB) with an all-trans polyprenyl group. Mediates the second step in the final reaction sequence of ubiquinone-8 (UQ-8) biosynthesis, which is the condensation of the polyisoprenoid side chain with PHB, generating the first membrane-bound Q intermediate 3-octaprenyl-4-hydroxybenzoate.
  Evidence for the pathway: by sequence model
Member: Probable chorismate pyruvate-lyase, gene ubiC (azo0478), UniProt A1K2P0, EC 4.1.3.40
  chorismate = 4-hydroxybenzoate + pyruvate [RHEA:16505]
  Location: Cytoplasm
  Evidence for the pathway: by sequence model
Member: 3-octaprenyl-4-hydroxybenzoate carboxy-lyase, gene ubiD (azo3658), UniProt A1KBR8, EC 4.1.1.98
  a 4-hydroxy-3-(all-trans-polyprenyl)benzoate + H(+) = a 2-(all-trans-polyprenyl)phenol + CO2 [RHEA:41680]
  Cofactors: prenylated FMN, Mn(2+)
  Location: Cell membrane; Peripheral membrane protein
  Function: Catalyzes the decarboxylation of 3-octaprenyl-4-hydroxy benzoate to 2-octaprenylphenol, an intermediate step in ubiquinone biosynthesis.
  Evidence for the pathway: by sequence model
Member: Ubiquinone biosynthesis O-methyltransferase, gene ubiG (azo2589), UniProt A1K8Q1, EC 2.1.1.222, 2.1.1.64
  a 3-demethylubiquinol + S-adenosyl-L-methionine = a ubiquinol + S-adenosyl-L-homocysteine + H(+) [RHEA:44380]
  a 3-(all-trans-polyprenyl)benzene-1,2-diol + S-adenosyl-L-methionine = a 2-methoxy-6-(all-trans-polyprenyl)phenol + S-adenosyl-L-homocysteine + H(+) [RHEA:31411]
  Evidence for the pathway: by sequence model
